MNXR201445: reaction in the MetaNetX namespace

Reaction: H(+) + CoA + 4-hydroxyphenylacetate = 4-hydroxyphenylacetyl-CoA + H2O
Mass and charge balanced.
Compounds:
- H(+) (MNXM1; mnx:PROTON), H, charge 1, SMILES [H+]
- CoA (MNXM727276; chebi:57287), C21H32N7O16P3S, charge -4, SMILES CC(C)(COP(=O)([O-])OP(=O)([O-])OC[C@H]1O[C@@H](N2C=NC3=C2N=CN=C3N)[C@H](O)[C@@H]1OP(=O)([O-])[O-])[C@@H](O)C(=O)NCCC(=O)NCCS
- 4-hydroxyphenylacetate (MNXM735208; chebi:48999), C8H7O3, charge -1, SMILES O=C([O-])CC1=CC=C(O)C=C1
- 4-hydroxyphenylacetyl-CoA (MNXM735077; chebi:189557), C29H38N7O18P3S, charge -4, SMILES CC(C)(COP(=O)([O-])OP(=O)([O-])OC[C@H]1O[C@@H](N2C=NC3=C2N=CN=C3N)[C@H](O)[C@@H]1OP(=O)([O-])[O-])[C@@H](O)C(=O)NCCC(=O)NCCSC(=O)CC1=CC=C(O)C=C1
- H2O (WATER; mnx:WATER), H2O, charge 0, SMILES [H]O[H]

The same reaction in each source database:
- Rhea 70411: 4-hydroxyphenylacetyl-CoA + H2O = 4-hydroxyphenylacetate + CoA + H(+)
